neolinustatin bioactivation

Organisms with evidence: Lotus japonicus, Linum usitatissimum
Source: MetaCyc

Identifier: PWY-7092
Pathway class: Cyanogenic Glucoside Degradation
Linked pathways: hydrogen cyanide -> cyanide detoxification I
Expected taxonomic range: Spermatophyta
Expected taxonomic range: Spermatophyta

Steps:
1. neolinustatin + H2O => lotaustralin + D-glucopyranose (EC 3.2.1.21; RXN-13603)
   enzyme: neolinustatinase (β-diglucosidase), gene not recorded (protein linustinase subunit II + linustinase subunit I); inhibited by D-glucono-1,5-lactone (competitive)
2. lotaustralin + H2O => (2R)-2-hydroxy-2-methylbutanenitrile + D-glucopyranose (EC 3.2.1.21; RXN-9674)
   enzyme: lotustralinase (β-glucosidase), gene not recorded (protein linamarase subunit II + linamarase subunit I); inhibited by D-glucono-1,5-lactone (competitive)
   enzyme: lotaustralin beta-glucosidase, gene not recorded
   enzyme: lotaustralin β-glycosidase, gene not recorded (protein β-glucosidase)
   enzyme: lotaustralin beta-glucosidase [Lotus japonicus], encoded by BGD2, BGD4
3. (2R)-2-hydroxy-2-methylbutanenitrile => hydrogen cyanide + butan-2-one (EC 4.1.2.46; RXN-11733)
   enzyme: (2R)-2-hydroxy-2-methylbutanenitrile lyase [Linum usitatissimum], encoded by HNL (P93243); cofactors: Zn2+
   enzyme: (2R)-2-hydroxy-2-methylbutanenitrile lyase (cyanide forming), gene not recorded (protein (S)-hydroxynitrile lyase)

Genes (3): BGD2, BGD4, HNL
